2-methylhippuric acid
Mus musculus, Comparative Toxicogenomics Database, MeSH C026113

Effects on cell and tissue processes:
- [tris(chloroethyl)phosphate affects fatty acid metabolic process] which results in decreased abundance of 2-methylhippuric acid, in Liver (PMID 35780845)
